Pde4d (MGI:MGI:99555)
GO-CAM causal activity model. Organism: Mus musculus.

Annotated activities:
- Pde4d has 3',5'-cyclic-nucleotide phosphodiesterase activity; part of cAMP/PKA signal transduction [direct assay, mutant phenotype: PMID 10518565]
- Pde4d acts causally upstream of or within smooth muscle contraction [mutant phenotype: PMID 14519662]
- Pde4d acts causally upstream of or within ovulation from ovarian follicle [mutant phenotype: PMID 10518565]
- Pde4d acts causally upstream of or within cellular response to lipopolysaccharide [mutant phenotype: PMID 15585880]
- Pde4d acts causally upstream of or within leukocyte migration (results in movement of neutrophil) [mutant phenotype: PMID 15585880]
- Pde4d acts causally upstream of or within multicellular organism growth [mutant phenotype: PMID 10518565]
- Pde4d acts causally upstream of or within cellular response to follicle-stimulating hormone stimulus (occurs in cellular_component; occurs in granulosa cell) [mutant phenotype: PMID 10518565]
- Pde4d acts causally upstream of or within neutrophil chemotaxis [mutant phenotype: PMID 15585880]
- Pde4d has protein binding; input Nde1 [physical interaction: PMID 18983980]
- Pde4d has protein binding [physical interaction: PMID 18983980]
Other statements:
- Pde4d (located in centrosome) [direct assay: PMID 18983980]
- cellular response to follicle-stimulating hormone stimulus (occurs in granulosa cell) [mutant phenotype: PMID 10518565]